Organism: Homo sapiens
Source: ICELLNET complex, subfamily

Members (4):
1. CX3CL1, CX3CR1, CXADR, JAML

Category: CX3C